Organism: Coxiella burnetii (strain Dugway 5J108-111)

Member: S-adenosylmethionine:tRNA ribosyltransferase-isomerase, gene queA (CBUD_1289), UniProt A9KFQ4, EC 2.4.99.17
  7-aminomethyl-7-carbaguanosine(34) in tRNA + S-adenosyl-L-methionine = epoxyqueuosine(34) in tRNA + adenine + L-methionine + 2 H(+) [RHEA:32155]
  Location: Cytoplasm
  Evidence for the pathway: by sequence model
Member: NADPH-dependent 7-cyano-7-deazaguanine reductase, gene queF (CBUD_1955), UniProt A9KEP6, EC 1.7.1.13
  7-aminomethyl-7-carbaguanine + 2 NADP(+) = 7-cyano-7-carbaguanine + 2 NADPH + 3 H(+) [RHEA:13409]
  Location: Cytoplasm
  Evidence for the pathway: by sequence model

Pathway: tRNA-queuosine biosynthesis (trna modification) in Coxiella burnetii (strain Dugway 5J108-111).
